A KEGG ortholog group

## Reactions catalysed
ATP + D-Fructose 6-phosphate <=> ADP + D-Fructose 1,6-bisphosphate (R00756)
D-Tagatose 6-phosphate + ATP <=> D-Tagatose 1,6-bisphosphate + ADP (R03236)
CTP + D-Tagatose 6-phosphate <=> CDP + D-Tagatose 1,6-bisphosphate (R03237)
UTP + D-Tagatose 6-phosphate <=> UDP + D-Tagatose 1,6-bisphosphate (R03238)
ITP + D-Tagatose 6-phosphate <=> IDP + D-Tagatose 1,6-bisphosphate (R03239)
ATP + beta-D-Fructose 6-phosphate <=> ADP + beta-D-Fructose 1,6-bisphosphate (R04779)

## Pathways
Glycolysis / Gluconeogenesis (map00010)
Pentose phosphate pathway (map00030)
Fructose and mannose metabolism (map00051)
Galactose metabolism (map00052)
Methane metabolism (map00680)
Metabolic pathways (map01100)
Biosynthesis of secondary metabolites (map01110)
Microbial metabolism in diverse environments (map01120)
Carbon metabolism (map01200)
Biosynthesis of amino acids (map01230)
RNA degradation (map03018)
HIF-1 signaling pathway (map04066)
AMPK signaling pathway (map04152)
Thyroid hormone signaling pathway (map04919)
Glucagon signaling pathway (map04922)
Central carbon metabolism in cancer (map05230)

## Modules
Glycolysis (Embden-Meyerhof pathway), glucose => pyruvate (M00001)
Formaldehyde assimilation, ribulose monophosphate pathway (M00345)

## Diseases
Glycogen storage disease (H00069)
Muscle glycogen storage disease (H01762)
Glycogen storage disease type VII (H01945)

## Functional classification
KEGG Orthology (KO) > Brite Hierarchies > Protein families: metabolism > Protein phosphatases and associated proteins
KEGG Orthology (KO) > Brite Hierarchies > Protein families: genetic information processing > Messenger RNA biogenesis
Enzymes > 2. Transferases > 2.7  Transferring phosphorus-containing groups > 2.7.1  Phosphotransferases with an alcohol group as acceptor > 2.7.1.11  6-phosphofructokinase
Protein phosphatases and associated proteins > Protein serine/threonine phosphatases > Phosphoprotein phosphatases (PPPs) > Protein phosphatase-1 > PP1-interacting proteins (PIPs)
Messenger RNA biogenesis > Prokaryotic type > Bacterial mRNA degradation factors > RNA degradosome components > Other RNA degradosome components

The ortholog described above: 6-phosphofructokinase 1
KEGG ortholog K00850
Symbol: pfkA, PFK
EC: 2.7.1.11

## Genes in model organisms
Homo sapiens (human): PFKL, PFKM, PFKP
Mus musculus (house mouse): Pfkl, Pfkm, Pfkp
Drosophila melanogaster (fruit fly): Pfk
Caenorhabditis elegans (nematode): pfk-1.2, pfk-1.1
Saccharomyces cerevisiae (budding yeast): PFK1, PFK2
Arabidopsis thaliana (thale cress): PFK5, PFK3, PFK1, PFK6, PFK2, PFK7, PFK4
Escherichia coli K-12 MG1655: pfkA
Bacillus subtilis subsp. subtilis 168: pfkA
Rattus norvegicus (rat): Pfkl, Pfkp, Pfkm
Danio rerio (zebrafish): pfkma, pfklb, pfkpa, pfkpb, pfkmb, pfkla
Schizosaccharomyces pombe (fission yeast): pfk1
Oryza sativa japonica (Japanese rice): 4327196, 4327301, 4336113, 4338034, 4339369, 4340153, 4347060, 4347383, 4348582

## Cross-references
COG: COG0205
GO: 0003872

## References
Vora S et al. Isoenzymes of phosphofructokinase in the rat. Demonstration of the three non-identical subunits by biochemical, immunochemical and kinetic studies. Biochem J 229:333-41 (1985) PMID:2931076
Zeitschel U et al. Cellular distribution of 6-phosphofructo-1-kinase isoenzymes in rat brain. J Neurochem 67:2573-80 (1996) PMID:8931492
Hellinga HW and Evans PR. Nucleotide sequence and high-level expression of the major Escherichia coli phosphofructokinase. Eur J Biochem 149:363-73 (1985) PMID:3158524
